Organism: Pyrobaculum islandicum (strain DSM 4184 / JCM 9189 / GEO3)

Sub-pathway: L-threonine from L-aspartate
Step 4 of 5: Homoserine kinase, gene thrB (Pisl_0054), UniProt A1RQK6, EC 2.7.1.39
  L-homoserine + ATP = O-phospho-L-homoserine + ADP + H(+) [RHEA:13985]
  Location: Cytoplasm
  Function: Catalyzes the ATP-dependent phosphorylation of L-homoserine to L-homoserine phosphate.
  Evidence for the pathway: by sequence model

Pathway: L-threonine biosynthesis (amino-acid biosynthesis) in Pyrobaculum islandicum (strain DSM 4184 / JCM 9189 / GEO3).
